Pathway: isopentenyl diphosphate biosynthesis via DXP pathway
Organism: Clostridium botulinum (strain ATCC 19397 / Type A)

Class: Isoprenoid biosynthesis

Sub-pathway: isopentenyl diphosphate from 1-deoxy-D-xylulose 5-phosphate
Step 1 of 6: 1-deoxy-D-xylulose 5-phosphate reductoisomerase, gene dxr (CLB_2290), UniProt A7FW01, EC 1.1.1.267
  1-deoxy-D-xylulose 5-phosphate + NADPH + H(+) => 2-C-methyl-D-erythritol 4-phosphate + NADP(+) [RHEA:13717]
  Cofactors: Mg(2+), Mn(2+)
  Evidence for the pathway: by sequence model
Step 2 of 6: 2-C-methyl-D-erythritol 4-phosphate cytidylyltransferase, gene ispD (CLB_3564), UniProt A7FZ94, EC 2.7.7.60
  2-C-methyl-D-erythritol 4-phosphate + CTP + H(+) = 4-CDP-2-C-methyl-D-erythritol + diphosphate [RHEA:13429]
  Evidence for the pathway: by sequence model
Step 3 of 6: 4-diphosphocytidyl-2-C-methyl-D-erythritol kinase, gene ispE (CLB_0157), UniProt A7FQF0, EC 2.7.1.148
  4-CDP-2-C-methyl-D-erythritol + ATP = 4-CDP-2-C-methyl-D-erythritol 2-phosphate + ADP + H(+) [RHEA:18437]
  Evidence for the pathway: by sequence model
Step 4 of 6: 2-C-methyl-D-erythritol 2,4-cyclodiphosphate synthase, gene ispF (CLB_0102), UniProt A7FQ95, EC 4.6.1.12
  4-CDP-2-C-methyl-D-erythritol 2-phosphate = 2-C-methyl-D-erythritol 2,4-cyclic diphosphate + CMP [RHEA:23864]
  Cofactors: a divalent metal cation
  Function: Involved in the biosynthesis of isopentenyl diphosphate (IPP) and dimethylallyl diphosphate (DMAPP), two major building blocks of isoprenoid compounds. Catalyzes the conversion of 4-diphosphocytidyl-2-C-methyl-D-erythritol 2-phosphate (CDP-ME2P) to 2-C-methyl-D-erythritol 2,4-cyclodiphosphate (ME-CPP) with a corresponding release of cytidine 5-monophosphate (CMP).
  Evidence for the pathway: by sequence model
